Caption: A schematic of the signal transduction pathway in E. coli. The trimer of chemoreceptor homodimers spans the cytoplasmic membrane, with a ligand-binding domain on the periplasmic side and a signaling domain on the cytoplasmic side. The cytoplasmic signaling proteins, denoted Che in the text, are identified by single letters, e.g., A = CheA. Proteins and reactions in red promote counterclockwise (CCW) rotation of flagella, and those in blue promote clockwise (CW) rotation of flagella. Receptor methylation sites involved in adaptation are shown as white (demethylated) and black (methylated) circles.
Paper: Excitation and Adaptation in Bacteria–a Model Signal Transduction System that Controls Taxis and Spatial Pattern Formation. Hans G. Othmer, et al. Int J Mol Sci. 2013 May;14(5):9205-9248. PMC3676780, F2
Pathway figure: A schematic of the signal transduction pathway in E
